Organism: Bos taurus
Type: enzyme
General function: Involved in L-glutamine transmembrane transporter activity

## Associated metabolites
L-Glutamine

Protein: Solute carrier family 38 member 1 (gene SLC38A1, UniProt B0LSH3, BMDBP02093)